AGRP (agouti related protein homolog (mouse))
Signalling relations curated in SPIKE. Organism: Homo sapiens.

Upstream: FOXO1 regulates (effect not stated) AGRP by transcription regulation [Kim 2006, PMID 16783365] [Kitamura 2006, PMID 16604086]